EC 1.2.1.67: vanillin dehydrogenase (BRENDA) (part 2 of 2)
Reaction: Vanillin + NAD+ + H2O = vanillate + NADH + H+

Protein in Rhodococcus jostii: vdh (Q0SCE7) [Chen 2012]
Substrates and products in Rhodococcus jostii: vanillin + NAD+ + H2O -> vanillate + NADH + 2 H+ (vdh mutant Rhodococcus jostii RHA045 is unable to grow on 1 mM vanillin as the sole organic substrate but grows on 1 mM vanillate with kinetics similar to that of RHA1, mutant rescue by vdh harbouring pTipvdh plasmid) [Chen 2012]
Function in Rhodococcus jostii: metabolism (enzyme is involved in lignin degradation because one degradation product of lignin is vanillin) [Chen 2012]
Cloning in Rhodococcus jostii: cloned into the pET-28a expression vector and transformed into Escherichia coli [Chen 2012]
Purification in Rhodococcus jostii: partially purified by (NH4)2SO4 precipitation but it losts activity during attempted chromatographic steps [Chen 2012]
Names used in Rhodococcus jostii: ro02986 [Chen 2012]; vanillin dehydrogenase [Chen 2012]; VDH [Chen 2012]

Protein in Pseudomonas sp.: studied in [Overhage 1999]; bioconversion of vanillin to protocatechuate by vdh, vanA and vanB genes [Priefert 1997]
Natural substrates and products in Pseudomonas sp.: 4-hydroxy-3-methoxybenzaldehyde + NAD+ + H2O <=> 4-hydroxy-3-methoxybenzoate + NADH + H+ [Overhage 1999, Priefert 1997]
Source tissue in Pseudomonas sp.: cell culture (inactivation of the vdh gene by genetic disruption) [Overhage 1999]; cell culture [Priefert 1997]
Cloning in Pseudomonas sp.: expression in Escherichia coli [Priefert 1997]
Application in Pseudomonas sp.: nutrition (production of vanillin by genetic inactivation of vanillin dehydrogenase) [Overhage 1999]

Protein in Amycolatopsis sp. ATCC 39116: vdh (K9UV87) [Fleige 2016]
Natural substrates and products in Amycolatopsis sp. ATCC 39116: vanillin + NAD+ + H2O -> vanillate + NADH + 2 H+ [Fleige 2016]
Cofactors in Amycolatopsis sp. ATCC 39116: NAD+ [Fleige 2016]
Function in Amycolatopsis sp. ATCC 39116: malfunction (a gene vdh deletion mutant of Amycolatopsis sp. strain ATCC 39116 shows increased levels of accumulated vanillin) [Fleige 2016]
Variants in Amycolatopsis sp. ATCC 39116: metabolic engineering of the actinomycete Amycolatopsis sp. strain ATCC 39116 towards enhanced production of natural vanillin. Degradation of vanillin is decreased by more than 90% through deletion of the vdh gene, which codes for the central vanillin catabolism enzyme, vanillin dehydrogenase. This mutation results in improvement of the final concentration of vanillin by more than 2.2 g/liter, with a molar yield of 80.9%. Further improvement is achieved with constitutive expression of the vanillin anabolism genes ech and fcs, coding for the enzymes feruloyl-coenzyme A (CoA) synthetase (fcs) and enoyl-CoA hydratase/aldolase (ech). The transcription of both genes is shown to be induced by ferulic acid, which explains the unwanted adaptation phase in the fermentation process before vanillin is efficiently produced by the wild-type cells. Through the constitutive and enhanced expression of the two genes, the adaptation phase is eliminated and a final vanillin concentration of 19.3 g/liter, with a molar yield of 94.9%, is obtained. Moreover, an even higher final vanillin concentration of 22.3 g/liter is achieved, at the expense of a lower molar yield, by using an improved feeding strategy. The vanillin is produced almost without by-products, with a molar yield that nearly approaches the theoretical maximum. Generation of a vdh deletion mutant with replacement of vdh gene by kanamycin resistance gene, deletion of vdh via homologous recombination [Fleige 2016]
Cloning in Amycolatopsis sp. ATCC 39116: gene vdh [Fleige 2016]
Application in Amycolatopsis sp. ATCC 39116: synthesis (the Gram-positive bacterium Amycolatopsis sp. strain ATCC 39116 is used for the fermentative production of natural vanillin from ferulic acid on an industrial scale. The strain is known for its outstanding tolerance to this toxic product vanillin) [Fleige 2016]

Protein in Streptomyces avermitilis: isolate P2 [Kaur 2013]
Natural substrates and products in Streptomyces avermitilis: vanillin + NAD+ + H2O -> vanillate + NADH + 2 H+ [Kaur 2013]
Cofactors in Streptomyces avermitilis: NAD+ [Kaur 2013]
pH optimum in Streptomyces avermitilis: 5.6 (assay at) [Kaur 2013]
Temperature optimum in Streptomyces avermitilis: 37 °C (assay at) [Kaur 2013]
Application in Streptomyces avermitilis: synthesis (isolate P2 can tolerate high concentrations of ferulic acid and vanillin, thus can be an excellent host for the high level production of vanillin and other phenolics by introducing metabolic pathway) [Kaur 2013]
Names used in Streptomyces avermitilis: VDH [Kaur 2013]

Protein in Sphingomonas paucimobilis SYK-6: ligV (A2PZP3) [Masai 2007]
Substrates and products in Sphingomonas paucimobilis SYK-6: benzaldehyde + NAD+ + H2O -> benzoate + NADH + H+ [Masai 2007]; coniferyl aldehyde + NAD+ + H2O -> (2E)-3-(4-hydroxy-3-methoxyphenyl)prop-2-enoic acid + NADH + H+ (activity toward coniferyl aldehyde is less than 5% of that toward vanillin) [Masai 2007]; m-anisaldehyde + NAD+ + H2O -> 3-methoxybenzoate + NADH + H+ [Masai 2007]; p-hydroxybenzaldehyde + NAD+ + H2O -> 4-hydroxybenzoate + NADH + H+ [Masai 2007]; protocatechualdehyde + NAD+ + H2O -> protocatechuate + NADH + H+ [Masai 2007]

Protein in Burkholderia cepacia TM1: studied in [Mitsui 2010]
Substrates and products in Burkholderia cepacia TM1: 4-hydroxybenzaldehyde + NADP+ + H2O -> 4-hydroxybenzoate + NADPH + 2 H+ (70% relative activity compared to vanillin) [Mitsui 2010]; isovanillin + NADP+ + H2O -> isovanillate + NADPH + 2 H+ (48% relative activity compared to vanillin) [Mitsui 2010]; protocatechualdehyde + NADP+ + H2O -> protocatechuate + NADPH + 2 H+ (94% relative activity compared to vanillin) [Mitsui 2010]; syringaldehyde + NADP+ + H2O -> syringate + NADPH + 2 H+ (29% relative activity compared to vanillin) [Mitsui 2010]; vanillin + NAD+ + H2O -> vanillate + NADH + 2 H+ (higher activity with NAD+ than with NADP+, relative activity with NADP1 is approximately 10%) [Mitsui 2010]

Protein in Micrococcus sp. TA1: studied in [Mitsui 2010]
Substrates and products in Micrococcus sp. TA1: 4-hydroxybenzaldehyde + NADP+ + H2O -> 4-hydroxybenzoate + NADPH + 2 H+ (77% relative activity compared to vanillin) [Mitsui 2010]; isovanillin + NADP+ + H2O -> isovanillate + NADPH + 2 H+ (285% relative activity compared to vanillin) [Mitsui 2010]; protocatechualdehyde + NADP+ + H2O -> protocatechuate + NADPH + 2 H+ (146% relative activity compared to vanillin) [Mitsui 2010]; syringaldehyde + NADP+ + H2O -> syringate + NADPH + 2 H+ (23% relative activity compared to vanillin) [Mitsui 2010]; vanillin + NADP+ + H2O -> vanillate + NADPH + 2 H+ (no activity with NAD+, strain TA1 exhibits oxidation activity specifically under alkaline conditions) [Mitsui 2010]

Protein in Bacillus subtilis 3NA: studied in [Graf 2016]
Substrates and products in Bacillus subtilis 3NA: 3-hydroxybenzaldehyde + NAD+ + H2O -> 3-hydroxybenzoate + NADH + 2 H+ [Graf 2016]; 4-hydroxybenzaldehyde + NAD+ + H2O -> 4-hydroxybenzoate + NADH + 2 H+ [Graf 2016]; benzaldehyde + NAD+ + H2O -> benzoate + NADH + 2 H+ [Graf 2016]; 4-hydroxy-3-methoxycinnamaldehyde and cinnamaldehyde are poor substrates [Graf 2016]; salicylaldehyde + NAD+ + H2O -> salicylate + NADH + 2 H+ [Graf 2016]

Protein in Corynebacterium glutamicum ATCC 13032: vdh (Q8NMB0) [Ding 2015]
Substrates and products in Corynebacterium glutamicum ATCC 13032: 4-hydroxybenzaldehyde + NAD+ + H2O -> 4-hydroxybenzoate + NADH + 2 H+ [Ding 2015]; benzaldehyde + NAD+ + H2O -> benzoate + NADH + 2 H+ [Ding 2015]; cinnamaldehyde + NAD+ + H2O -> cinnamate + NADH + 2 H+ [Ding 2015]; product dentification by mass spectroscopic analysis [Ding 2015]; syringaldehyde + NAD+ + H2O -> syringate + NADH + H+ [Ding 2015]

Protein in Pseudomonas putida: studied in [Plaggenborg 2003]
Natural substrates and products in Pseudomonas putida: the enzyme is involved in catabolism of ferulic acid [Plaggenborg 2003]
Cloning in Pseudomonas putida: expression in Escherichia coli [Plaggenborg 2003]
Names used in Pseudomonas putida: vanillin dehydrogenase [Plaggenborg 2003]; VDH [Plaggenborg 2003]

Protein in Candida dubliniensis CD36: Cd36_03230 (B9W7C4) [Datta 2016]
Substrates and products in Candida dubliniensis CD36: 4-hydroxybenzaldehyde + NAD+ + H2O -> 4-hydroxybenzoate + NADH + 2 H+ [Datta 2016]; benzaldehyde + NAD+ + H2O -> benzoate + NADH + 2 H+ [Datta 2016]; cyclohexanecarboxyaldehyde + NAD+ + H2O -> benzoate + NADH + 2 H+ [Datta 2016]; the enzyme has no detectable activity with vanillin suggesting that the annotation is incorrect. Molecular modeling of CD36-03230p demonstrates that it has an isoleucine residue (Ile156) at key position in the active site, instead of e.g. Met, further strengthening this hypothesis [Datta 2016]

Protein in Serratia marcescens: studied in [Perestelo 1989]
Natural substrates and products in Serratia marcescens: 4-hydroxy-3-methoxybenzaldehyde + NAD+ + H2O <=> 4-hydroxy-3-methoxybenzoate + NADH + H+ [Perestelo 1989]
Source tissue in Serratia marcescens: cell culture [Perestelo 1989]

Protein in Streptomyces viridosporus: studied in [Pometto 1983]
Natural substrates and products in Streptomyces viridosporus: 4-hydroxy-3-methoxybenzaldehyde + NAD+ + H2O <=> 4-hydroxy-3-methoxybenzoate + NADH + H+ [Pometto 1983]
Source tissue in Streptomyces viridosporus: cell culture (grown in yeast extract-vanillin medium) [Pometto 1983]

Protein in Pseudomonas fluorescens AN103: studied in [Martinez-Cuesta 2005]
Natural substrates and products in Pseudomonas fluorescens AN103: 4-hydroxy-3-methoxybenzaldehyde + NAD+ + H2O => 4-hydroxy-3-methoxybenzoate + NADH + H+ (no reduction of vanillic acid to vanillin in crude cell extract observed, metabolism of ferulic acid to vanillic acid) [Narbad 1998]

Protein in Pseudomonas putida KT 2240: studied in [Plaggenborg 2003]
Natural substrates and products in Pseudomonas putida KT 2240: the enzyme is involved in catabolism of ferulic acid [Plaggenborg 2003]

Protein in Amycolatopsis sp. ATCC 39116 75iv2: vdh (K9UV87) [Fleige 2016]
Natural substrates and products in Amycolatopsis sp. ATCC 39116 75iv2: vanillin + NAD+ + H2O -> vanillate + NADH + 2 H+ [Fleige 2016]

Protein in Pediococcus acidilactici: studied in [Chakraborty 2016]
Application in Pediococcus acidilactici: synthesis (microbial vanillin production from ferulic acid precursor rice bran by employing vanillin-resistant Pediococcus acidilactici BD16, a natural lactic acid bacteria isolate. The vanillin-resistant organism can overcome the major drawback of microbial vanillin production from ferulic acid. which is the degradation and biotransformation of toxic vanillin to other phenolic derivatives. The strain resists more than 5 g/l vanillin in the medium) [Chakraborty 2016]

Natural substrates and products in Streptomyces viridosporus T7A / ATCC 39115: 4-hydroxy-3-methoxybenzaldehyde + NAD+ + H2O <=> 4-hydroxy-3-methoxybenzoate + NADH + H+ [Pometto 1983]

Protein in Pediococcus acidilactici BD16: studied in [Chakraborty 2016]

References:
[Overhage 1999] Overhage, J.; Priefert, H.; Rabenhorst, J.; Steinbuchel, A. Biotransformation of eugenol to vanillin by a mutant of Pseudomonas sp. strain HR199 constructed by disruption of the vanillin dehydrogenase (vdh) gene (1999), Appl. Microbiol. Biotechnol., 52, 820-828.
[Narbad 1998] Narbad, A.; Gasson, M.J. Metabolism of ferulic acid via vanillin using a novel CoA-dependent pathway in a newly isolated strain of Pseudomonas fluorescens (1998), Microbiology, 144, 1397-1405.
[Priefert 1997] Priefert, H.; Rabenhorst, J.; Steinbuchel, A. Molecular characterization of genes of Pseudomonas sp. strain HR199 involved in bioconversion of vanillin to protocatechuate (1997), J. Bacteriol., 179, 2595-2607.
[Perestelo 1989] Perestelo, F.; Falcon, M.A.; De La Fuente, G. Production of vanillic acid from vanillin by resting cells of Serratia marcescens (1989), Appl. Environ. Microbiol., 55, 1660-1662.
[Pometto 1983] Pometto, A.L.; Crawford, D.L. Whole-cell bioconversion of vanillin to vanillic acid by Streptomyces viridosporus (1983), Appl. Environ. Microbiol., 45, 1582-1585.
[Plaggenborg 2003] Plaggenborg, R.; Overhage, J.; Steinbuchel, A.; Priefert, H. Functional analyses of genes involved in the metabolism of ferulic acid in Pseudomonas putida KT2440 (2003), Appl. Microbiol. Biotechnol., 61, 528-535.
[Martinez-Cuesta 2005] Martinez-Cuesta, M.d.; Payne, J.; Hanniffy, S.B.; Gasson, M.J.; Narbad, A. Functional analysis of the vanillin pathway in a vdh-negative mutant strain of Pseudomonas fluorescens AN103 (2005), Enzyme Microb. Technol., 37, 131-138.
[Masai 2007] Masai, E.; Yamamoto, Y.; Inoue, T.; Takamura, K.; Hara, H.; Kasai, D.; Katayama, Y.; Fukuda, M. Characterization of ligV essential for catabolism of vanillin by Sphingomonas paucimobilis SYK-6 (2007), Biosci. Biotechnol. Biochem., 71, 2487-2492.
[Chen 2012] Chen, H.P.; Chow, M.; Liu, C.C.; Lau, A.; Liu, J.; Eltis, L.D. Vanillin catabolism in Rhodococcus jostii RHA1 (2012), Appl. Environ. Microbiol., 78, 586-588.
[Mitsui 2010] Mitsui, R.; Hirota, M.; Tsuno, T.; Tanaka, M. Purification and characterization of vanillin dehydrogenases from alkaliphile Micrococcus sp. TA1 and neutrophile Burkholderia cepacia TM1 (2010), FEMS Microbiol. Lett., 303, 41-47.
[Fleige 2016] Fleige, C.; Meyer, F.; Steinbuechel, A. Metabolic engineering of the actinomycete Amycolatopsis sp. strain ATCC 39116 towards enhanced production of natural vanillin (2016), Appl. Environ. Microbiol., 82, 3410-3419 .
[Graf 2016] Graf, N.; Wenzel, M.; Altenbuchner, J. Identification and characterization of the vanillin dehydrogenase YfmT in Bacillus subtilis 3NA (2016), Appl. Microbiol. Biotechnol., 100, 3511-3521 .
[Kaur 2013] Kaur, B.; Chakraborty, D.; Kumar, B. Phenolic biotransformations during conversion of ferulic acid to vanillin by lactic acid bacteria (2013), BioMed Res. Int., 2013, 590359 .
[Chakraborty 2016] Chakraborty, D.; Kaur, B.; Obulisamy, K.; Selvam, A.; Wong, J.W. Agrowaste to vanillin conversion by a natural Pediococcus acidilactici strain BD16 (2016), Environ. Technol., 38, 1823-1834 .
[Datta 2016] Datta, S.; Annapure, U.; Timson, D. Characterization of Cd36-03230p, a putative vanillin dehydrogenase from Candida dubliniensis (2016), RSC Adv., 6, 99774-99780 .
[Ding 2015] Ding, W.; Si, M.; Zhang, W.; Zhang, Y.; Chen, C.; Zhang, L.; Lu, Z.; Chen, S.; Shen, X. Functional characterization of a vanillin dehydrogenase in Corynebacterium glutamicum (2015), Sci. Rep., 5, 8044 .